Organism: Yersinia pestis

Sub-pathway: glycerone phosphate from L-rhamnose
Step 1 of 3: L-rhamnose isomerase, gene rhaA (YPO0329), UniProt P58507, EC 5.3.1.14
  L-rhamnopyranose = L-rhamnulose [RHEA:23160]
  Cofactors: Mn(2+)
  Location: Cytoplasm
  Evidence for the pathway: by sequence model
Step 2 of 3: Rhamnulokinase, gene rhaB (YPO0330), UniProt Q8ZJ02, EC 2.7.1.5
  L-rhamnulose + ATP = L-rhamnulose 1-phosphate + ADP + H(+) [RHEA:20117]
  Cofactors: Mg(2+)
  Function: Involved in the catabolism of L-rhamnose (6-deoxy-L-mannose). Catalyzes the transfer of the gamma-phosphate group from ATP to the 1-hydroxyl group of L-rhamnulose to yield L-rhamnulose 1-phosphate.
  Evidence for the pathway: by sequence model
Step 3 of 3: Rhamnulose-1-phosphate aldolase, gene rhaD (YPO0328), UniProt Q8ZJ03, EC 4.1.2.19
  L-rhamnulose 1-phosphate = (S)-lactaldehyde + dihydroxyacetone phosphate [RHEA:19689]
  Cofactors: Zn(2+)
  Location: Cytoplasm
  Function: Catalyzes the reversible cleavage of L-rhamnulose-1-phosphate to dihydroxyacetone phosphate (DHAP) and L-lactaldehyde.
  Evidence for the pathway: by sequence model

Pathway: L-rhamnose degradation (carbohydrate degradation) in Yersinia pestis.
